Pathway figure: Iron–sulfur (Fe-S) cluster biogenesis in eukaryotes
Paper: Iron–sulfur cluster biogenesis and human disease. Tracey A. Rouault, et al. Trends Genet. ;24(8):398-407. PMC2574672, F2
Automatic matches of the figure's words to Homo sapiens gene names (unchecked): ISCU, FXN, FES, FDXR, NUBP2, ABCB7, NARF, NUBP1, CIAO1, HSPA9, GLRX5, HSCB
Automatic matches of the figure's words to Mus musculus gene names (unchecked): Iscu, Fxn, Fes, Fdxr, Nubp2, Abcb7, Narf, Nubp1, Ciao1, Hspa9, Glrx5, Hscb, Cia1

Caption: Iron–sulfur (Fe-S) cluster biogenesis in eukaryotes. Fe–S cluster biogenesis is a complex pathway involving many enzymes and proteins. (a) In the mitochondria and cytosol of mammalian cells, cysteine desulfurases (m-ISCS and c-ISCS) remove sulfur from free cysteine and donate the sulfur to scaffold proteins (e.g. m-ISCU and c-ISCU), whereas frataxin (FXN) is proposed to be an iron chaperone that delivers iron in an accessible form. Scaffold proteins can assemble and donate either [2Fe–2S] (not shown) or [4Fe–4S] clusters to recipient proteins. In the mitochondria, redox proteins such as FDX and FDXR likely deliver reducing equivalents needed for cluster assembly, and protein chaperones HSPA9/HSCB and glutaredoxin GRX5 facilitate the transfer of the cluster from scaffolds to recipient proteins. In the cytosol, additional factors including NUBP1, NUBP2, NARF and CIAO1 might facilitate cluster transfer. ISCS and ISCU are shown in ribbon structures. Other mitochondrial cluster biogenesis factors are shown in light blue ovals and cytoplasmic factors in dark blue ovals. (b) In yeast mitochondria, cysteine desulfurase Nfs1p, Isd11p, frataxin homolog Yfh1p and redox proteins Yah1p and Arh1p facilitate cluster assembly in scaffold proteins, whereas chaperone proteins Ssq1p and Jac1p and glutaredoxin Grx5p facilitate cluster transfer from scaffold to recipient proteins. The scaffold proteins Isu1p, Isu2p and Yfh1p have thus far only been detected in the mitochondria matrix, leading to the proposal that cluster assembly occurs exclusively in the mitochondria matrix, and preformed clusters are exported through Atm1p and transferred to cytosolic recipients through Cfd1p, Nar1p, Cia1p and Nbp35p. Nfs1p and Isu1p are shown in ribbon structures. Other mitochondrial cluster biogenesis factors are shown in light blue ovals and cytoplasmic factors in dark blue ovals.
